omecamtiv mecarbil
Canis lupus familiaris, Comparative Toxicogenomics Database, MeSH C547293

Effects on cell and tissue processes:
- omecamtiv mecarbil affects regulation of cardiac muscle cell contraction, in Myocytes, Cardiac (PMID 25820236)
